Receptor: Gpr65
Organism: Mus musculus
Protein name: G protein-coupled receptor 65

Ligands in cell-cell communication lists:
- Agt (Angiotensinogen): listed by NicheNet v1; predicted
- Avp (Vasopressin-neurophysin 2-copeptin): listed by NicheNet v1; predicted
- Cck (Cholecystokinin): listed by NicheNet v1; predicted
- Edn1 (Endothelin-1): listed by NicheNet v1; predicted
- Edn2 (Endothelin-2): listed by NicheNet v1; predicted
- Edn3 (Endothelin-3): listed by NicheNet v1; predicted
- F2 (Prothrombin): listed by NicheNet v1; predicted
- Gast (Gastrin): listed by NicheNet v1; predicted
- Gcg (Pro-glucagon): listed by NicheNet v1; predicted
- Ghrl (Appetite-regulating hormone): listed by NicheNet v1; predicted
- Gnrh1 (Progonadoliberin-1): listed by NicheNet v1; predicted
- Grp (Gastrin-releasing peptide): listed by NicheNet v1; predicted
- Hcrt (Hypocretin neuropeptide precursor): listed by NicheNet v1; predicted
- Nmb (Neuromedin-B): listed by NicheNet v1; predicted
- Npff (Pro-FMRFamide-related neuropeptide FF): listed by NicheNet v1; predicted
- Nts (Neurotensin/neuromedin N): listed by NicheNet v1; predicted
- Oxt (Oxytocin-neurophysin 1): listed by NicheNet v1; predicted
- Pmch (Pro-MCH): listed by NicheNet v1; predicted
- Prok1 (Prokineticin-1): listed by NicheNet v1; predicted
- Qrfp (Orexigenic neuropeptide QRFP): listed by NicheNet v1; predicted
- Saa1 (Serum amyloid A-1 protein): listed by NicheNet v1; predicted
- Trh (Pro-thyrotropin-releasing hormone): listed by NicheNet v1; predicted
- Uts2 (Urotensin-2): listed by NicheNet v1; predicted
- Uts2b (Urotensin-2B): listed by NicheNet v1; predicted
- Xcl1 (Lymphotactin): listed by NicheNet v1; predicted